MNXR121624: reaction in the MetaNetX namespace

Reaction: a proteinogenic amino acid (MNXM1075) + 2-(5-methylsulfanyl)oxopentanoate (MNXM2791) = L-homomethionine (MNXM1371805) + a 2-oxo acid
Not balanced or not checked.
Compounds:
- a proteinogenic amino acid (MNXM1075; metacycM:Amino-Acids-20), C2H4NO2*, charge 0, SMILES [*][C@H]([NH3+])C(=O)[O-]
- 2-(5-methylsulfanyl)oxopentanoate (MNXM2791; chebi:58815), C6H9O3S, charge -1, SMILES CSCCCC(=O)C(=O)[O-]
- L-homomethionine (MNXM1371805; chebi:50708), C6H13NO2S, charge 0, SMILES CSCCC[C@H](N)C(=O)O
- a 2-oxo acid (named as in the source reaction)
EC numbers: 2.6.1

The same reaction in each source database:
- MetaCyc RXN-2205: 5-(methylsulfanyl)-2-oxopentanoate + a proteinogenic amino acid <=> L-homomethionine + a 2-oxo carboxylate
